Organism: Mus musculus
Source: PhosphoSitePlus kinase-substrate dataset
Notation: residue and position, then seven residues on each side, with modifiable residues in lower case

Substrates (1):
- Ksr1 (kinase suppressor of ras 1): S434 LDSSSNPsSTTSSTP (in vivo and in vitro, human kinase); S392 ARLRRtEsVPsDINN (in vivo and in vitro, human kinase)

Kinase: Nme1 (NME/NM23 nucleoside diphosphate kinase 1)
